Relations of Homo sapiens SSBP2 in Comparative Toxicogenomics Database, through Pathway Commons
Pathway Commons computed the links between genes from records about chemicals. Many just mean that two genes share a chemical or a treatment in the cited papers.

SSBP2 has its expression controlled by INS [PMID 28628672]; NOG [PMID 27188386]; TGFB1 [PMID 30165855].
SSBP2 is affected by (-)-epigallocatechin 3-gallate [PMID 22079256]; 17beta-estradiol [PMID 26865669, 28711546, 30165855, 31614463]; 2,3,7,8-tetrachlorodibenzodioxine [PMID 19933214, 20106945]; 2-methylcholine [PMID 21179406]; 3-isobutyl-1-methyl-7H-xanthine [PMID 28628672]; 5-aza-2'-deoxycytidine [PMID 18559593, 19194470]; Aflatoxin B2 alpha [PMID 30157460]; Arsenic Trioxide [PMID 26705709]; CGP 52608 [PMID 28238834]; Enterolactone [PMID 19167446]; N(alpha)-methyl-L-tryptophan [PMID 22595364, 31054353]; N-nitrosodiethylamine [PMID 21527772]; acrylamide [PMID 32763439]; aflatoxin B1 [PMID 30157460]; all-trans-retinoic acid [PMID 21934132, 33167477]; aristolochic acid A [PMID 33212167]; atrazine [PMID 22378314]; benzo[a]pyrene diol epoxide I [PMID 19150397, 20382639]; benzo[e]pyrene [PMID 30157460]; bisphenol A [PMID 25181051, 28628672, 28711546]; cadmium atom [PMID 23369406]; carbamazepine [PMID 25979313]; chromium(6+) [PMID 30690063]; cisplatin [PMID 27392435]; clomiphene [PMID 26865669].
SSBP2 is affected by coumestrol [PMID 19167446]; dexamethasone [PMID 28628672]; diethylstilbestrol [PMID 26865669]; dorsomorphin [PMID 27188386]; doxorubicin [PMID 29803840]; entinostat [PMID 26272509, 27188386]; formaldehyde [PMID 23649840]; fulvestrant [PMID 26865669]; genistein [PMID 26865669]; hexestrol [PMID 26865669]; indometacin [PMID 28628672]; mestranol [PMID 26865669]; methapyrilene [PMID 30157460]; methylmercury chloride [PMID 28001369]; nickel atom [PMID 24768652, 25583101]; nickel sulfate [PMID 22714537]; panobinostat [PMID 26272509, 27188386]; phenylmercury acetate [PMID 26272509, 27188386]; potassium chromate [PMID 22079256, 22714537]; raloxifene hydrochloride [PMID 26865669]; silicon dioxide [PMID 25351596, 25895662]; sodium arsenite [PMID 34032870]; sulforaphane [PMID 31838189]; sunitinib [PMID 31533062]; testosterone [PMID 33359661].
SSBP2 is affected by trichostatin A [PMID 26272509, 27188386]; valproic acid [PMID 23179753, 28001369, 29154799].
SSBP2 is in a complex with RORA.